Organism: Homo sapiens
Category: Drug Action

## Compounds and other labels in the diagram
Demecarium

Pathway: Demecarium Drug Metabolism Action Pathway (PW145044)